SynGO synapse annotation of S1pr4
Organism: Mus musculus
Type: Gene Ontology causal activity model
Rationale: Figure 1: S1PR4 was detected in synaptosomal biochemical fractions prepared from mouse cortex, with enrichment in the synaptosome-subfraction that enriches the active zone and its membrane (and possibly co-enriches proteins attached to the postsynaptic density membrane). S1PR4 was not detected in PSD fractions.. Experimental description: M&M: "Synaptosomal fractionation was modified from Morato et al. [37]. Briefly, the mouse cortex was homogenized in 1 mL of isolation buffer ..." antibody: Rabbit anti-S1PR4, 1:1000 (WB)/1:250 (IFn)/1:100 (IFs), Novus (NBP2-24,500)

Annotated activities:
1. activity of S1pr4 [PMID 35781853]
   occurs in: presynapse (part of cerebral cortex) [PMID 35781853]

Gene products: S1pr4